Ap1g2 (MGI:MGI:1328307)
Organism: Mus musculus
Type: Gene Ontology causal activity model

Annotated activities:
- Ap1g2 acts causally upstream of or within vesicle-mediated transport [PMID 9714600]
- Ap1g2 acts causally upstream of or within intracellular protein transport [PMID 9714600]
Other statements:
- Ap1g2 (located in trans-Golgi network) [PMID 9714600]